Dysregulated Signaling Pathways in Canine Mammary Tumor and Human Triple Negative Breast Cancer: Advances and Potential Therapeutic Targets
Dysregulated Signaling Pathways in Canine Mammary Tumor and Human Triple Negative Breast Cancer: Advances and Potential Therapeutic Targets. Chen Mei, et al. Int J Mol Sci. 2025 Jan;26(1). PMC11720488, F1

EGFR signaling pathway inhibitors and therapeutic monoclonal antibodies

Automatic matches of the figure's words to Homo sapiens gene names (unchecked): EGFR, TINAGL1, HOXB5, PTK7
